ATP + Pyruvic acid + CO2 + H2O = ADP + Oxaloacetic acid + Orthophosphate ( Glycolysis and Gluconeogenesis )
Source: INOH, through Pathway Commons. Organism: Homo sapiens.
Genes (1): PC
Small molecules (6): ADP; ATP; Orthophosphate; Oxaloacetate; Pyruvic acid; carbon dioxide
These relations were computed from reaction records, so a cited paper may support only one of the underlying steps. Where INOH names a whole class, such as kinases, every member is listed, tested or not.

Relations between its molecules:
- Each of Pyruvic acid, Oxaloacetate is consumed under control of PC.
- Pyruvic acid is used to produce Oxaloacetate.
- Oxaloacetate is used to produce ATP, Pyruvic acid.
- PC controls production of Pyruvic acid; Oxaloacetate [PMID 6548474].
- Pyruvic acid reacts with carbon dioxide.
- Oxaloacetate reacts with ADP, Orthophosphate.
- Orthophosphate reacts with Oxaloacetate.
- Oxaloacetate reacts with ADP.